MNXR182437: Aldose reductase

Reaction: NAD(P) + Sugar-alcohols = NAD(P)H + Aldoses
Not balanced or not checked.
Compounds:
- NAD(P) (MNXM137; metacycM:NAD-P-OR-NOP), C21H25N7O14P2*, charge -1, SMILES [*]O[C@@H]1[C@H](O)[C@@H](COP(=O)([O-])OP(=O)([O-])OC[C@H]2O[C@@H]([N+]3=CC=CC(C(N)=O)=C3)[C@H](O)[C@@H]2O)O[C@H]1N1C=NC2=C(N)N=CN=C21
- Sugar-alcohols (MNXM683069; seedM:cpd29580)
- NAD(P)H (MNXM162231; metacycM:NADH-P-OR-NOP), C21H26N7O14P2*, charge -2, SMILES [*]O[C@@H]1[C@H](O)[C@@H](COP(=O)([O-])OP(=O)([O-])OC[C@H]2O[C@@H](N3C=CCC(C(N)=O)=C3)[C@H](O)[C@@H]2O)O[C@H]1N1C=NC2=C1N=CN=C2N
- Aldoses (MNXM491171; seedM:cpd22323), C2H3O2*, charge 0, SMILES [*]C(O)C=O
EC numbers: 1.1.1.21 (aldose reductase)

The same reaction in each source database:
- ModelSEED rxn37666 (Aldose reductase; ALDEHYDE-REDUCTASE-RXN.d; Polyol dehydrogenase (NADP+)): NAD-P-OR-NOP + Sugar-alcohols = H+ + Aldoses + NADH-P-OR-NOP
